GINsim logical model, repository heshambarakat24/prolif-tex-atlas: Reduced_Boolean_Model_Scenarios

The model is organized into nine functional modules representing
TCR signaling, MAPK activation, calcium/NFAT-driven exhaustion,
NFkB-mediated survival, apoptosis, cell cycle control, stress responses,
metabolic regulation, and mitochondrial dynamics.


Species
- TCR: levels 0-1; fixed. This node represents the TCR heterodimer, including the CD3 complex as well. It is an input node. The functional level 1 is analog to the antigen encounter. The early TCR signaling is reviewed in [2].
- CD28: levels 0-1; fixed. This node represents the costimulatory CD28 protein. It is an input node. The functional level 1 is analog to the ligation with CD80/CD86 molecule. The relevance of CD28 on the early TCR signaling is reviewed in [2].
- MAPK_Module: levels 0-1. This node represents the Extracellular regulated Kinase, a MAPK. It is an important regulator of T cells activation and proliferation [2], [3].
- NFAT: levels 0-1. CAMK2 = CALM This node represents the Nuclear Factor of Activated T cells. It is an important transcriptional regulator of T cell fate upon stimulation [2], [3]. In combination with AP1 it promotes activation, but alone it promotes anergy [4].  HB: NFAT should likely be kept in the model, because it provides a mechanistic link between TCR signalling and the exhaustion program, allowing the model to represent exhausted T cells that either retain or lose proliferative competence.
- PD1: levels 0-1; fixed. PD1 = external input  PD1 acts mainly by suppressing ERK/AKT/metabolic activation, and its effects on mitochondrial dynamics/ROS are best represented indirectly, not as a direct PD1 ⊣ DRP1 or PD1 → cROS edge. In T cells, PD-1 signaling has been reported to reduce Drp1 Ser616 phosphorylation and mitochondrial fragmentation via ERK1/2 and mTOR pathway suppression, and PD-1 ligation also suppresses glycolysis and favors FAO/metabolic restraint.
- Exhaustion: levels 0-1. Exhaustion = TOX OR NR4A
- NFkB: levels 0-1
- CTLA4: levels 0-1; fixed
- TNFRSF9: levels 0-1; fixed
- cMYC: levels 0-1
- JAKSTAT3_Pressure: levels 0-1; fixed
- STAT3: levels 0-1
- TGFb: levels 0-1; fixed
- TGFb_SMAD: levels 0-1
- IFNg: levels 0-1; fixed
- IFN_Response: levels 0-1
- Inflammatory_Pressure: levels 0-1
- TNFa: levels 0-1; fixed
- AKT: levels 0-1
- FOXO: levels 0-1
- AMPK: levels 0-1
- TORC1: levels 0-1
- p53: levels 0-1
- p21: levels 0-1
- CyclinD1: levels 0-1
- E2F1: levels 0-1
- RB: levels 0-1
- CyclinE: levels 0-1
- p27Kip1: levels 0-1
- G1S_Entry: levels 0-1
- CDK1: levels 0-1
- Metabolic_Competence: levels 0-1
- ATR: levels 0-1
- Replication_Stress_Input: levels 0-1; fixed
- CHK1: levels 0-1
- Wee1: levels 0-1
- FoxM1: levels 0-1
- Plk1: levels 0-1
- CyclinB: levels 0-1
- Proliferation: levels 0-1
- Cdc25C: levels 0-1
- Mitotic_Commitment: levels 0-1
- TCR_Module: levels 0-1
- Low_Energy: levels 0-1; fixed
- Replication_Stress: levels 0-1

Logical rules
- MAPK_Module: level 1 if (TCR_Module or TNFRSF9) and not (PD1 and not TNFRSF9); otherwise 0
   inputs: TCR_Module (activates), TNFRSF9 (activates), PD1 (inhibits)
   PMID 19017950, PMID 26990855
- NFAT: level 1 if TCR_Module; otherwise 0
   inputs: TCR_Module (activates)
   PMID 20725108, PMID 12975316, PMID 25680272
- Exhaustion: level 1 if PD1 and NFAT; otherwise 0
   inputs: PD1 (activates), NFAT (activates)
- NFkB: level 1 if (TCR_Module and CD28 and not CTLA4) or TNFa or TNFRSF9; otherwise 0
   inputs: TCR_Module (activates), CD28 (activates), TNFRSF9 (activates), CTLA4 (inhibits), TNFa (activates)
- cMYC: level 1 if (TORC1 or MAPK_Module) and not Inflammatory_Pressure; otherwise 0
   inputs: Inflammatory_Pressure (inhibits), MAPK_Module (activates), TORC1 (activates)
- STAT3: level 1 if JAKSTAT3_Pressure; otherwise 0
   inputs: JAKSTAT3_Pressure (activates)
- TGFb_SMAD: level 1 if TGFb; otherwise 0
   inputs: TGFb (activates)
- IFN_Response: level 1 if IFNg; otherwise 0
   inputs: IFNg (activates)
- Inflammatory_Pressure: level 1 if STAT3 or IFN_Response or TGFb_SMAD or (TNFa and NFkB); otherwise 0
   inputs: NFkB (activates), STAT3 (activates), TNFa (activates), TGFb_SMAD (activates), IFN_Response (activates)
- AKT: level 1 if ((TCR_Module and CD28 and not CTLA4) or TNFRSF9) and not AMPK and not (PD1 and not TNFRSF9); otherwise 0
   inputs: AMPK (inhibits), TCR_Module (activates), CD28 (activates), TNFRSF9 (activates), PD1 (inhibits), CTLA4 (inhibits)
- FOXO: level 1 if AMPK or ((PD1 or CTLA4) and not AKT) or TGFb_SMAD; otherwise 0
   inputs: AMPK (activates), PD1 (activates), CTLA4 (activates), AKT (inhibits), TGFb_SMAD (activates)
- AMPK: level 1 if Low_Energy; otherwise 0
   inputs: Low_Energy (activates)
- TORC1: level 1 if AKT and not AMPK; otherwise 0
   inputs: AMPK (inhibits), AKT (activates)
- p53: level 1 if Inflammatory_Pressure; otherwise 0
   inputs: Inflammatory_Pressure (activates)
- p21: level 1 if p53 or TGFb_SMAD; otherwise 0
   inputs: p53 (activates), TGFb_SMAD (activates)
- CyclinD1: level 1 if cMYC and not p21; otherwise 0
   inputs: cMYC (activates), p21 (inhibits)
- E2F1: level 1 if not RB and (CyclinD1 or CyclinE); otherwise 0
   inputs: CyclinE (activates), CyclinD1 (activates), RB (inhibits)
- RB: level 1 if not (CyclinD1 or CyclinE); otherwise 0
   inputs: CyclinE (inhibits), CyclinD1 (inhibits)
- CyclinE: level 1 if cMYC and E2F1 and not p21 and not p27Kip1; otherwise 0
   inputs: cMYC (activates), p27Kip1 (inhibits), p21 (inhibits), E2F1 (activates)
- p27Kip1: level 1 if FOXO or TGFb_SMAD; otherwise 0
   inputs: TGFb_SMAD (activates), FOXO (activates)
- G1S_Entry: level 1 if E2F1 and Metabolic_Competence and not p21 and not p27Kip1; otherwise 0
   inputs: Metabolic_Competence (activates), p27Kip1 (activates), p21 (activates), E2F1 (activates)
- CDK1: level 1 if G1S_Entry and CyclinB and Cdc25C and not Wee1; otherwise 0
   inputs: Cdc25C (activates), Wee1 (inhibits), CyclinB (activates), G1S_Entry (activates)
- Metabolic_Competence: level 1 if TORC1 and cMYC and not AMPK; otherwise 0
   inputs: AMPK (inhibits), cMYC (activates), TORC1 (activates)
- ATR: level 1 if Replication_Stress; otherwise 0
   inputs: Replication_Stress (activates)
- CHK1: level 1 if ATR; otherwise 0
   inputs: ATR (activates)
- Wee1: level 1 if CHK1 and not Plk1; otherwise 0
   inputs: Plk1 (inhibits), CHK1 (activates)
- FoxM1: level 1 if CDK1; otherwise 0
   inputs: CDK1 (activates)
- Plk1: level 1 if FoxM1; otherwise 0
   inputs: FoxM1 (activates)
- CyclinB: level 1 if G1S_Entry; otherwise 0
   inputs: G1S_Entry (activates)
- Proliferation: level 1 if Mitotic_Commitment; otherwise 0
   inputs: Mitotic_Commitment (activates)
- Cdc25C: level 1 if G1S_Entry and not CHK1; otherwise 0
   inputs: CHK1 (inhibits), G1S_Entry (activates)
- Mitotic_Commitment: level 1 if G1S_Entry and CDK1 and Plk1 and not CHK1; otherwise 0
   inputs: CDK1 (activates), Plk1 (activates), CHK1 (inhibits), G1S_Entry (activates)
- TCR_Module: level 1 if TCR; otherwise 0
   inputs: TCR (activates)
- Replication_Stress: level 1 if G1S_Entry and (Replication_Stress_Input or Inflammatory_Pressure); otherwise 0
   inputs: Replication_Stress_Input (activates), Inflammatory_Pressure (activates), G1S_Entry (activates)